Pathway figure: Adenosine transport by insulin in human umbilical artery smooth muscle cells from normal or gestational diabetic pregnancies
Paper: Modulation of adenosine transport by insulin in human umbilical artery smooth muscle cells from normal or gestational diabetic pregnancies. Claudio Aguayo, et al. J Physiol. 2001 Jul 1;534(Pt 1):243-254. PMC2278675, Figure 6

Caption: Adenosine is incorporated into human umbilical artery smooth muscle cells by equilibrative, Na+-independent nitrobenzylthioinosine (NBMPR)-sensitive nucleoside transporters (system es or hENT-1). In non-diabetic and diabetic cells the effect of insulin on es transport involves signalling through PI3-kinase. Thereafter, the main control mechanisms diverge between non-diabetic and diabetic cells. In non-diabetic cells, system es is increased by insulin by a pathway involving increased expression and activity of the inducible isoform of nitric oxide synthase (iNOS), leading to increased intracellular cGMP levels. Inhibition of adenylyl cyclase (AC) increases basal es levels in these cells, but has no effect on insulin-stimulated es levels. By contrast, the tonically elevated levels of es in diabetic cells are reduced by insulin through a pathway involving AC; inhibition of the NO/cGMP pathway also reduces es levels, but does not affect the ability of insulin to reduce es levels in these cells.
